The FF Fusogen (FFF) Family (TC 1.N.4)

Transporter Classification Database family. Class 1: Channels/Pores; subclass 1.N: . 5 transport systems.

1.N.4.1.1  EFF-1A of 658 aas and 2 TMSs, N- and C-terminal. Required for normal cell fusion. The EFF-1A endodomain is required for normal rates of EFF-1-dependent epidermal cell fusions (Shinn-Thomas et al. 2016).
  Example: EFF1A of Caenorhabditis elegans
  Substrates: molecule, macromolecule
  Protein: eff-1 (G5ECA1) - EFF-1A - Caenorhabditis elegans - 1 TMS
  Structures: 4CYL, 4OJC, 4OJD, 4OJE

1.N.4.1.2  EFF-1B of 596 aas and 2 TMSs, N- and C-terminal (Kontani and Rothman 2005).
  Example: EFF-1B of Caenorhabditis elegans
  Substrates: molecule, macromolecule
  Protein: eff-1 (G5EBM0) - EFF-1B - Caenorhabditis elegans - 1 TMS

1.N.4.1.3  Myoblast syncytium formation protein generated by plasma membrane fusion of 852 aas and 4 - 5 TMSs. The roles of the major signaling pathways in mammalian myoblast fusion have been reviewed (Hindi et al. 2013).
  Example: FFF protein of Branchiostoma floridae (Florida lancelet) (Amphioxus)
  Substrates: molecule, macromolecule 1.A.1.11.3.1 CHEBI:39124;calcium ion
  Protein: C3Y7J9 - Putative uncharacterized protein - Branchiostoma floridae (Florida lancelet) - 4 TMS

1.N.4.1.4  Cell fusion protein, AFF-1 of 589 aas and 2 TMSs, one N-terminial and one C-terminal (Soulavie and Sundaram 2016). Required for cell fusion events during development including the fusion of anchor cells (AC), vulval A and vulval D rings, and late epidermal seam cells (Sapir et al. 2007). In response to environmental stressors, C. elegans enters a diapause state, termed dauer, which is accompanied by remodeling of sensory neuron receptive endings, dependent on AFF-1 (Procko et al. 2011).
  Example: AFF-1 of Caenorhabditis elegans
  Substrates: molecule, macromolecule
  Protein: aff-1 (G5EGL9) - Cell fusion protein aff-1 - Caenorhabditis elegans - 1 TMS - Cell membrane / Single-pass type I membrane protein

1.N.4.1.5  Uncharacterized fusogen protein of 567 aas and 2 TMSs.
  Example: Putative fusogen of Trichinella spiralis (Trichina worm)
  Protein: E5S3P2 - Uncharacterized protein - Trichinella spiralis (Trichina worm) - 1 TMS